# Zonisamide
KEGG compound C07504

Properties
* Formula: C8H8N2O3S
* Exact mass: 212.0256
* Mol weight: 212.23

Comment
* Same as: D00538

Cross-references
* CAS: 68291-97-4
* PubChem: 9707
* PDB-CCD: ZON[PDBj]
* NIKKAJI: J20.559A
